MNXR200551: reaction in the MetaNetX namespace

Reaction: ethylene glycol [side 1] = ethylene glycol [side 2]
Mass and charge balanced. Transport between compartments.
Compounds:
- ethylene glycol (named as in the source reaction)

The same reaction in each source database:
- MetaCyc RXN0-7189: an alditol [outside] <=> an alditol [inside]
- MetaCyc TRANS-RXN0-608: an alditol [inside] <=> an alditol [outside]
- VMH 12ETHDtex: 1,2-Ethanediol [extracellular] => 1,2-Ethanediol [periplasm]
- VMH 12ETHDtpp: 1,2-Ethanediol [periplasm] => 1,2-Ethanediol [cytosol]
